sulprostone
Rattus norvegicus, Comparative Toxicogenomics Database, MeSH C016767

Sulprostone results in increased secretion of protein:
- Calca (PMID 18296611)

Interactions in context:
- [butaprost co-treated with sulprostone] results in increased expression of PPP1R9B protein (PMID 17408863)
